Kinase or kinase group: PDGFR beta
Species: Homo sapiens
Database: Phospho.ELM

Substrates and sites (3):
- FYN (FYN proto-oncogene, Src family tyrosine kinase): Y28
- PDGFRB (platelet derived growth factor receptor beta): Y562 LIMLWQKKPRYEIRWKVIESV; Y579 IESVSSDGHEYIYVDPMQLPY; Y581 SVSSDGHEYIYVDPMQLPYDS; Y716 DKRRPPSAELYSNALPVGLPL; Y740 VSLTGESDGGYMDMSKDESVD; Y751 MDMSKDESVDYVPMLDMKGDV; Y763 PMLDMKGDVKYADIESSNYMA; Y771 VKYADIESSNYMAPYDNYVPS; Y775 DIESSNYMAPYDNYVPSAPER; Y778 SSNYMAPYDNYVPSAPERTCR; Y857 LARDIMRDSNYISKGSTFLPL; Y1009 RSPLDTSSVLYTAVQPNEGDN; Y1021 AVQPNEGDNDYIIPLPDPKPE; PMID 10821867, 8195171, 8617789, 8940081, 7935391, 10391677, 2550144, 12062403
- PTPN11 (protein tyrosine phosphatase non-receptor type 11): Y546 EQKSKRKGHEYTNIKYSLADQ; PMID 8041791
